Enzyme: D-lactate dehydrogenase (acceptor)
EC 1.1.99.6
Class: Oxidoreductases > Acting on the CH-OH group of donors > With unknown physiological acceptors
Systematic name: (R)-lactate:acceptor 2-oxidoreductase
Also called: D-2-hydroxy acid dehydrogenase; D-2-hydroxy-acid dehydrogenase; (R)-2-hydroxy-acid:acceptor 2-oxidoreductase

Reaction
  (R)-lactate + acceptor = pyruvate + reduced acceptor

Reactions in KEGG
  (R)-Lactate + Acceptor <=> Pyruvate + Reduced acceptor (R00297)

Substrates
  (R)-lactate; acceptor

Products
  pyruvate; reduced acceptor

Pathways
  Pyruvate metabolism (map00620)
  Metabolic pathways (map01100)

Comment
  The zinc flavoprotein (FAD) from the archaeon Archaeoglobus fulgidus cannot utilize NAD+, cytochrome c, methylene blue or dimethylnaphthoquinone as acceptors. In vitro it is active with artificial electron acceptors such as 2,6-dichlorophenolindophenol, but the physiological acceptor is not yet known.

Orthologs
  D-lactate dehydrogenase (acceptor) (dld, K21836)

History
  EC 1.1.99.6 created 1965, modified 2013

References
  Reed DW and Hartzell PL. The Archaeoglobus fulgidus D-lactate dehydrogenase is a Zn(2+) flavoprotein. J Bacteriol 181:7580-7 (1999) PMID:10601217
